Glycine biosynthesis in Bacillus cereus (strain G9842)

Class: Amino-acid biosynthesis

Sub-pathway: glycine from L-serine
Step 1 of 1: Serine hydroxymethyltransferase, gene glyA (BCG9842_B5513), UniProt B7IQW9, EC 2.1.2.1
  (6R)-5,10-methylene-5,6,7,8-tetrahydrofolate + glycine + H2O = (6S)-5,6,7,8-tetrahydrofolate + L-serine [RHEA:15481]
  Cofactors: pyridoxal 5'-phosphate
  Location: Cytoplasm
  Function: Catalyzes the reversible interconversion of serine and glycine with tetrahydrofolate (THF) serving as the one-carbon carrier. This reaction serves as the major source of one-carbon groups required for the biosynthesis of purines, thymidylate, methionine, and other important biomolecules. Also exhibits THF-independent aldolase activity toward beta-hydroxyamino acids, producing glycine and aldehydes, via a retro-aldol mechanism.
  Evidence for the pathway: by sequence model
